# Oligosaccharyltransferase complex A
Organism: Homo sapiens
Complex Portal accession: CPX-5621
Also called: OST-A complex; STT3A Oligosaccharyltransferase complex; STT3A complex

Oligosaccharyl transferase (OST) complex that catalyzes the initial transfer of a defined glycan (Glc3Man9GlcNAc2 in eukaryotes) from the lipid carrier dolichol-pyrophosphate to an asparagine residue within an Asn-X-Ser/Thr consensus motif in nascent polypeptide chains, the first step in protein N-glycosylation. N-glycosylation occurs cotranslationally and the complex associates with the Sec61 complex at the channel-forming translocon complex that mediates protein translocation across the endoplasmic reticulum (ER).

Gene Ontology: oligosaccharyltransferase complex (GO:0008250); oligosaccharyl transferase activity (GO:0004576); protein N-linked glycosylation (GO:0006487); endoplasmic reticulum membrane (GO:0005789)

Components:
RPN1 (Dolichyl-diphosphooligosaccharide--protein glycosyltransferase subunit 1, UniProt P04843), 1 copy
RPN2 (Dolichyl-diphosphooligosaccharide--protein glycosyltransferase subunit 2, UniProt P04844), 1 copy
OST4 (Dolichyl-diphosphooligosaccharide--protein glycosyltransferase subunit 4, UniProt P0C6T2), 1 copy
DDOST (Dolichyl-diphosphooligosaccharide--protein glycosyltransferase 48 kDa subunit, UniProt P39656), 1 copy
STT3A (Dolichyl-diphosphooligosaccharide--protein glycosyltransferase subunit STT3A, UniProt P46977), 1 copy
TMEM258 (Dolichyl-diphosphooligosaccharide--protein glycosyltransferase subunit TMEM258, UniProt P61165), 1 copy
DAD1 (Dolichyl-diphosphooligosaccharide--protein glycosyltransferase subunit DAD1, UniProt P61803), 1 copy
KRTCAP2 (Dolichyl-diphosphooligosaccharide--protein glycosyltransferase subunit KCP2, UniProt Q8N6L1)
OSTC (Oligosaccharyltransferase complex subunit OSTC, UniProt Q9NRP0), 1 copy

EC: 2.4.99.18
Rhea reactions: RHEA:22980
PDB structures: 6S7O
EMDB maps: EMD-10110
hu.MAP: huMAP3_00538.1
Evidence: biological system reconstruction evidence based on inference from background scientific knowledge used in manual assertion (ECO:0005547)
References: PMID 31831667, PMID 27085638, PMID 32316603